ursodoxicoltaurine
Mus musculus, Comparative Toxicogenomics Database, MeSH C031655

Ursodoxicoltaurine results in increased expression of protein:
- Hspa5 (PMID 25160872)

Interactions in context:
- [ursodoxicoltaurine co-treated with 1-Naphthylisothiocyanate] results in increased expression of ABCB11 protein (PMID 36787806)
- [ursodoxicoltaurine co-treated with 1-Naphthylisothiocyanate] results in increased expression of ABCC2 protein (PMID 36787806)
- AHR gene mutant form results in increased abundance of ursodoxicoltaurine (PMID 32679164)
- AHR gene mutant form results in increased secretion of ursodoxicoltaurine (PMID 32679164)
- ursodoxicoltaurine inhibits the reaction [LEP protein mutant form results in increased expression of ATF4 protein] (PMID 38906502)
- ursodoxicoltaurine inhibits the reaction [N-palmitoylsphingosine results in increased expression of ATF4 mRNA] (PMID 28223344)
- ursodoxicoltaurine inhibits the reaction [[N-palmitoylsphingosine co-treated with Dietary Fats] results in increased expression of ATF6 mRNA] (PMID 28223344)
- ursodoxicoltaurine inhibits the reaction [N-palmitoylsphingosine results in increased expression of ATF6 mRNA] (PMID 28223344)
- ursodoxicoltaurine inhibits the reaction [LEP protein mutant form results in decreased expression of ATP2A2 protein] (PMID 38906502)
- ursodoxicoltaurine inhibits the reaction [LEP protein mutant form results in increased expression of BAX protein] (PMID 38906502)
- ursodoxicoltaurine inhibits the reaction [Gentamicins results in decreased expression of BCL2 mRNA] (PMID 29751043)
- ursodoxicoltaurine inhibits the reaction [Gentamicins results in decreased expression of BCL2 protein] (PMID 29751043)
- ursodoxicoltaurine inhibits the reaction [LEP protein mutant form results in decreased expression of BCL2 protein] (PMID 38906502)
- ursodoxicoltaurine inhibits the reaction [1-Naphthylisothiocyanate results in increased cleavage of CASP3 protein] (PMID 36787806)
- ursodoxicoltaurine inhibits the reaction [Gentamicins results in increased expression of CASP3 mRNA] (PMID 29751043)
- ursodoxicoltaurine inhibits the reaction [Gentamicins results in increased expression of CASP3 protein] (PMID 29751043)
- ursodoxicoltaurine inhibits the reaction [[N-palmitoylsphingosine co-treated with Dietary Fats] results in decreased activity of CS protein] (PMID 28223344)
- ursodoxicoltaurine inhibits the reaction [N-palmitoylsphingosine results in decreased expression of CS mRNA] (PMID 28223344)
- ursodoxicoltaurine inhibits the reaction [1-Naphthylisothiocyanate results in increased expression of CYP7A1 protein] (PMID 36787806)
- ursodoxicoltaurine inhibits the reaction [2,4-dichlorophenol results in increased expression of DDIT3 mRNA] (PMID 27853103)
- ursodoxicoltaurine inhibits the reaction [Gentamicins results in increased expression of DDIT3 mRNA] (PMID 29751043)
- ursodoxicoltaurine inhibits the reaction [Gentamicins results in increased expression of DDIT3 protein] (PMID 29751043)
- ursodoxicoltaurine inhibits the reaction [[N-palmitoylsphingosine co-treated with Dietary Fats] results in increased expression of DDIT3 mRNA] (PMID 28223344)
- ursodoxicoltaurine inhibits the reaction [N-palmitoylsphingosine results in increased expression of DDIT3 mRNA] (PMID 28223344)
- ursodoxicoltaurine inhibits the reaction [LEP protein mutant form results in increased expression of EIF2S1 protein] (PMID 38906502)
- ursodoxicoltaurine inhibits the reaction [Palmitic Acid results in increased phosphorylation of ERN1 protein] (PMID 29031535)
- ursodoxicoltaurine affects the reaction [NR1H4 protein affects the reaction [1-Naphthylisothiocyanate results in increased activity of GPT protein]] (PMID 36787806)
- ursodoxicoltaurine promotes the reaction [1-Naphthylisothiocyanate results in increased activity of GPT protein] (PMID 36787806)
- ursodoxicoltaurine inhibits the reaction [LEP protein mutant form results in decreased expression of GPX4 protein] (PMID 38906502)
- HSD11B1 gene mutant form results in decreased abundance of ursodoxicoltaurine (PMID 25061560)
- ursodoxicoltaurine inhibits the reaction [2,4-dichlorophenol results in increased expression of HSPA5 mRNA] (PMID 27853103)
- ursodoxicoltaurine inhibits the reaction [2,4-dichlorophenol results in increased expression of HSPA5 protein] (PMID 25160872)
- ursodoxicoltaurine inhibits the reaction [Gentamicins results in increased expression of HSPA5 mRNA] (PMID 29751043)
- ursodoxicoltaurine inhibits the reaction [Gentamicins results in increased expression of HSPA5 protein] (PMID 29751043)
- ursodoxicoltaurine inhibits the reaction [LEP protein mutant form results in increased expression of HSPA5 protein] (PMID 38906502)
- ursodoxicoltaurine inhibits the reaction [[N-palmitoylsphingosine co-treated with Dietary Fats] results in increased expression of HSPA5 mRNA] (PMID 28223344)
- ursodoxicoltaurine inhibits the reaction [N-palmitoylsphingosine results in increased expression of HSPA5 mRNA] (PMID 28223344)
- IL10 gene mutant form results in increased abundance of ursodoxicoltaurine (PMID 27580383)
- ursodoxicoltaurine inhibits the reaction [Palmitic Acid results in increased secretion of IL1B protein] (PMID 29031535)
- ursodoxicoltaurine inhibits the reaction [Palmitic Acid results in increased secretion of IL6 protein] (PMID 29031535)
- ursodoxicoltaurine inhibits the reaction [[N-palmitoylsphingosine co-treated with Dietary Fats] results in increased expression of ITPR1 mRNA] (PMID 28223344)
- ursodoxicoltaurine inhibits the reaction [N-palmitoylsphingosine results in increased expression of ITPR1 mRNA] (PMID 28223344)
- ursodoxicoltaurine inhibits the reaction [[N-palmitoylsphingosine co-treated with Dietary Fats] results in increased expression of ITPR2 mRNA] (PMID 28223344)
- ursodoxicoltaurine inhibits the reaction [N-palmitoylsphingosine results in increased expression of ITPR2 mRNA] (PMID 28223344)
- ursodoxicoltaurine inhibits the reaction [LEP protein mutant form results in increased phosphorylation of JUN protein] (PMID 38906502)
- ursodoxicoltaurine inhibits the reaction [LEP protein mutant form results in decreased expression of PLN protein] (PMID 38906502)
- ursodoxicoltaurine inhibits the reaction [LEP protein mutant form results in decreased expression of PPARGC1A protein] (PMID 38906502)
- ursodoxicoltaurine inhibits the reaction [LEP protein mutant form results in decreased expression of SLC7A11 protein] (PMID 38906502)
- ursodoxicoltaurine inhibits the reaction [LEP protein mutant form results in decreased expression of UCP2 protein] (PMID 38906502)
- ursodoxicoltaurine inhibits the reaction [LEP protein mutant form results in increased expression of TFRC protein] (PMID 38906502)
- ursodoxicoltaurine inhibits the reaction [LEP protein mutant form results in increased phosphorylation of MAPK1 protein] (PMID 38906502)
- ursodoxicoltaurine inhibits the reaction [LEP protein mutant form results in increased phosphorylation of MAPK3 protein] (PMID 38906502)
- ursodoxicoltaurine inhibits the reaction [[N-palmitoylsphingosine co-treated with Dietary Fats] results in increased expression of MFN2 mRNA] (PMID 28223344)
- ursodoxicoltaurine inhibits the reaction [Palmitic Acid results in increased expression of NLRP3 protein] (PMID 29031535)
- ursodoxicoltaurine inhibits the reaction [Gentamicins results in increased expression of NOS2 mRNA] (PMID 29751043)
- ursodoxicoltaurine inhibits the reaction [Gentamicins results in increased expression of NOS2 protein] (PMID 29751043)
- ursodoxicoltaurine affects the reaction [bisphenol A affects the expression of NPY mRNA] (PMID 32960947)
- ursodoxicoltaurine inhibits the reaction [1-Naphthylisothiocyanate results in decreased expression of NR0B2 protein] (PMID 36787806)
- [ursodoxicoltaurine co-treated with 1-Naphthylisothiocyanate] results in increased expression of NR1H4 protein (PMID 36787806)
- ursodoxicoltaurine inhibits the reaction [[N-palmitoylsphingosine co-treated with Dietary Fats] results in increased expression of PACS2 mRNA] (PMID 28223344)
- ursodoxicoltaurine inhibits the reaction [[N-palmitoylsphingosine co-treated with Dietary Fats] results in increased activity of PC protein] (PMID 28223344)
- POR gene mutant form affects the abundance of ursodoxicoltaurine (PMID 25034404)
- PPARA gene mutant form results in decreased abundance of ursodoxicoltaurine (PMID 29175453)
- [1-Naphthylisothiocyanate co-treated with ursodoxicoltaurine] results in decreased expression of SLC10A1 protein (PMID 36787806)
- [1-Naphthylisothiocyanate co-treated with ursodoxicoltaurine] results in increased expression of SLC4A2 protein (PMID 36787806)
- [ursodoxicoltaurine co-treated with 1-Naphthylisothiocyanate] results in increased expression of SLC51B protein (PMID 36787806)
- SLCO1A1 protein affects the abundance of ursodoxicoltaurine (PMID 22461449)
- SMAD3 protein results in increased abundance of ursodoxicoltaurine (PMID 23034213)
- ursodoxicoltaurine inhibits the reaction [[N-palmitoylsphingosine co-treated with Dietary Fats] results in increased expression of VDAC1 mRNA] (PMID 28223344)

Effects on cell and tissue processes:
- ursodoxicoltaurine affects the reaction [NR1H4 protein affects the reaction [1-Naphthylisothiocyanate results in increased alkaline phosphatase activity]], in Serum (PMID 36787806)
- ursodoxicoltaurine inhibits the reaction [Hydrogen Peroxide results in increased apoptotic process], in Liver, Cell Line (PMID 29031535)
- ursodoxicoltaurine inhibits the reaction [LEP protein mutant form results in increased apoptotic process], in Myocardium (PMID 38906502)
- ursodoxicoltaurine inhibits the reaction [Palmitic Acid results in increased apoptotic process], in Liver, Cell Line (PMID 29031535)
- ursodoxicoltaurine inhibits the reaction [TRP53 protein results in increased apoptotic process], in Neurons, Cell Line, Tumor (PMID 16923170)
- ursodoxicoltaurine results in decreased apoptotic process, in Retina (PMID 17213800)
- Wortmannin inhibits the reaction [ursodoxicoltaurine inhibits the reaction [TRP53 protein results in increased apoptotic process]], in Neurons, Cell Line, Tumor (PMID 16923170)
- [Dexamethasone affects bile acid biosynthetic process] which results in decreased abundance of ursodoxicoltaurine, in Liver (PMID 29222744)
- [Dexamethasone affects bile acid biosynthetic process] which results in increased abundance of ursodoxicoltaurine, in Ileum (PMID 29222744)
- [[Dexamethasone co-treated with Ibuprofen] affects bile acid biosynthetic process] which results in decreased abundance of ursodoxicoltaurine, in Liver (PMID 29222744)
- [[Dexamethasone co-treated with Ibuprofen] affects bile acid biosynthetic process] which results in increased abundance of ursodoxicoltaurine, in Ileum (PMID 29222744)
- [1-Naphthylisothiocyanate affects bile acid metabolic process] which results in decreased abundance of ursodoxicoltaurine, in Bile (PMID 37348807)
- [1-Naphthylisothiocyanate affects bile acid metabolic process] which results in increased abundance of ursodoxicoltaurine, in Plasma (PMID 32579994, 37348807)
- [1-Naphthylisothiocyanate affects bile acid metabolic process] which results in increased abundance of ursodoxicoltaurine, in Liver (PMID 32579994)
- [Arsenic affects bile acid metabolic process] which results in increased abundance of ursodoxicoltaurine, in Feces (PMID 39317010)
- [beta-hexachlorocyclohexane affects bile acid metabolic process] which results in decreased abundance of ursodoxicoltaurine, in Gallbladder (PMID 28392238)
- [[Ethinyl Estradiol co-treated with Metformin] affects bile acid metabolic process] which results in increased abundance of ursodoxicoltaurine, in Plasma (PMID 34058177)
- [senecionine affects bile acid metabolic process] which results in increased abundance of ursodoxicoltaurine, in Serum (PMID 38703205)
- SEW2871 inhibits the reaction [[1-Naphthylisothiocyanate affects bile acid metabolic process] which results in increased abundance of ursodoxicoltaurine], in Plasma (PMID 32579994)
- SEW2871 inhibits the reaction [[1-Naphthylisothiocyanate affects bile acid metabolic process] which results in increased abundance of ursodoxicoltaurine], in Liver (PMID 32579994)
- tectorigenin inhibits the reaction [[1-Naphthylisothiocyanate affects bile acid metabolic process] which results in decreased abundance of ursodoxicoltaurine], in Bile (PMID 37348807)
- tectorigenin inhibits the reaction [[1-Naphthylisothiocyanate affects bile acid metabolic process] which results in increased abundance of ursodoxicoltaurine], in Plasma (PMID 37348807)
- [[triptolide co-treated with Lipopolysaccharides] results in increased bile acid metabolic process] which results in increased abundance of ursodoxicoltaurine, in Serum (PMID 36328986)
- ursodoxicoltaurine inhibits the reaction [[1-Naphthylisothiocyanate affects bile acid metabolic process] which results in increased abundance of Taurocholic Acid], in Liver (PMID 36787806)
- ursodoxicoltaurine promotes the reaction [[1-Naphthylisothiocyanate affects bile acid metabolic process] which results in increased abundance of Bile Acids and Salts], in Liver (PMID 36787806)
- [[Ethinyl Estradiol co-treated with Metformin] results in decreased bile acid secretion] which results in decreased secretion of ursodoxicoltaurine, in Liver (PMID 34058177)
- [Ethinyl Estradiol results in decreased bile acid secretion] which results in decreased secretion of ursodoxicoltaurine, in Liver (PMID 34058177)
- [Metformin results in increased bile acid secretion] which results in increased secretion of ursodoxicoltaurine, in Liver (PMID 34058177)
- [Tetrachlorodibenzodioxin affects bile acid secretion] which results in increased secretion of ursodoxicoltaurine, in Bile (PMID 29452137)
- [1-(2-cyano-3,12-dioxooleana-1,9-dien-28-oyl) imidazole results in increased canalicular bile acid transport] which results in decreased abundance of ursodoxicoltaurine, in Liver (PMID 32738332)
- [1-(2-cyano-3,12-dioxooleana-1,9-dien-28-oyl) imidazole results in increased canalicular bile acid transport] which results in decreased abundance of ursodoxicoltaurine, in Serum (PMID 32738332)
- [KEAP1 gene mutant form affects canalicular bile acid transport] which results in decreased abundance of ursodoxicoltaurine, in Liver (PMID 32738332)
- [NFE2L2 gene mutant form affects canalicular bile acid transport] which results in increased abundance of ursodoxicoltaurine, in Bile (PMID 32738332)
- [[NFE2L2 gene mutant form affects the susceptibility to 1-(2-cyano-3,12-dioxooleana-1,9-dien-28-oyl) imidazole] which affects canalicular bile acid transport] which results in increased abundance of ursodoxicoltaurine, in Serum (PMID 32738332)
- erastin inhibits the reaction [ursodoxicoltaurine inhibits the reaction [Palmitic Acid affects cardiac muscle cell contraction]], in Myocytes, Cardiac, Cells, Cultured (PMID 38906502)
- ursodoxicoltaurine inhibits the reaction [Palmitic Acid affects cardiac muscle cell contraction], in Myocytes, Cardiac, Cells, Cultured (PMID 38906502)
- ursodoxicoltaurine inhibits the reaction [Gentamicins results in increased cell death], in Cochlea, Hair Cells, Auditory, Inner, Cells, Cultured (PMID 29751043)
- ursodoxicoltaurine inhibits the reaction [Gentamicins results in increased cell death], in Cochlea, Hair Cells, Auditory, Outer, Cells, Cultured (PMID 29751043)
- ursodoxicoltaurine results in increased cell death, in Cochlea, Cell Line, Transformed (PMID 29751043)
- ursodoxicoltaurine inhibits the reaction [Gentamicins results in decreased cell growth], in Cochlea, Cell Line, Transformed (PMID 29751043)
- ursodoxicoltaurine inhibits the reaction [[LEP protein mutant form affects cellular calcium ion homeostasis] which results in increased abundance of Calcium], in Myocytes, Cardiac, Intracellular Space (PMID 38906502)
- ursodoxicoltaurine inhibits the reaction [Cisplatin results in decreased cellular metabolic process], in Hair Cells, Auditory, Cell Line (PMID 33631298)
- ursodoxicoltaurine inhibits the reaction [LEP protein mutant form results in increased collagen fibril organization], in Heart (PMID 38906502)
- ursodoxicoltaurine inhibits the reaction [N-palmitoylsphingosine results in increased gluconeogenesis], in Liver (PMID 28223344)
- ursodoxicoltaurine inhibits the reaction [Thapsigargin results in increased gluconeogenesis], in Liver (PMID 28223344)
- ursodoxicoltaurine inhibits the reaction [LEP protein mutant form results in increased lipid oxidation], in Heart (PMID 38906502)
- ursodoxicoltaurine inhibits the reaction [Palmitic Acid results in increased lipid oxidation], in Myocytes, Cardiac, Cells, Cultured (PMID 38906502)
- ursodoxicoltaurine inhibits the reaction [LEP protein mutant form results in decreased mitochondrion organization], in Myocytes, Cardiac, Mitochondria (PMID 38906502)
- ursodoxicoltaurine affects the reaction [NR1H4 protein affects the reaction [1-Naphthylisothiocyanate results in increased necrotic cell death]], in Liver (PMID 36787806)
- ursodoxicoltaurine promotes the reaction [1-Naphthylisothiocyanate results in increased necrotic cell death], in Liver (PMID 36787806)
- ursodoxicoltaurine inhibits the reaction [Gentamicins results in increased nitric oxide biosynthetic process], in Cochlea, Cells, Cultured (PMID 29751043)
- ursodoxicoltaurine inhibits the reaction [Gentamicins results in increased nitric oxide biosynthetic process], in Cochlea, Cell Line, Transformed (PMID 29751043)
- ursodoxicoltaurine inhibits the reaction [2,4-dichlorophenol results in increased positive regulation of apoptotic process], in Embryo, Mammalian, Fibroblasts, Cell Line (PMID 25160872)
- ursodoxicoltaurine inhibits the reaction [Gentamicins results in increased protein modification process], in Cochlea, Cell Line, Transformed (PMID 29751043)
- ursodoxicoltaurine inhibits the reaction [Gentamicins results in increased protein modification process], in Cochlea, Cells, Cultured (PMID 29751043)
- ursodoxicoltaurine inhibits the reaction [Palmitic Acid results in increased reactive oxygen species biosynthetic process], in Liver, Cell Line (PMID 29031535)
- ursodoxicoltaurine inhibits the reaction [LEP protein mutant form affects regulation of ATPase-coupled calcium transmembrane transporter activity], in Myocytes, Cardiac (PMID 38906502)
- [Anticholesteremic Agents affects regulation of bile acid biosynthetic process] which results in decreased abundance of ursodoxicoltaurine, in Liver (PMID 28275691)
- [Atorvastatin affects regulation of bile acid metabolic process] which results in decreased abundance of ursodoxicoltaurine, in Feces (PMID 25278499)
- [Atorvastatin affects regulation of bile acid metabolic process] which results in decreased abundance of ursodoxicoltaurine, in Intestine, Small (PMID 25278499)
- [Clofibrate affects regulation of bile acid metabolic process] which results in decreased abundance of ursodoxicoltaurine, in Liver (PMID 29175453)
- [Clofibrate affects regulation of bile acid metabolic process] which results in decreased abundance of ursodoxicoltaurine, in Serum (PMID 29175453)
- [Dextran Sulfate affects regulation of bile acid metabolic process] which results in decreased abundance of ursodoxicoltaurine, in Bile (PMID 27580383)
- [Dietary Fats results in decreased regulation of bile acid metabolic process] which results in decreased abundance of ursodoxicoltaurine, in Liver (PMID 29382564)
- [Methamphetamine results in decreased regulation of bile acid metabolic process] which results in increased abundance of ursodoxicoltaurine, in Cecum (PMID 35688268)
- obeticholic acid promotes the reaction [[Methamphetamine results in decreased regulation of bile acid metabolic process] which results in increased abundance of ursodoxicoltaurine], in Cecum (PMID 35688268)
- [obeticholic acid results in decreased regulation of bile acid metabolic process] which results in increased abundance of ursodoxicoltaurine, in Cecum (PMID 35688268)
- Streptozocin inhibits the reaction [[Dietary Fats results in decreased regulation of bile acid metabolic process] which results in decreased abundance of ursodoxicoltaurine], in Liver (PMID 29382564)
- ursodoxicoltaurine inhibits the reaction [LEP protein mutant form affects regulation of cell size], in Myocytes, Cardiac (PMID 38906502)
- ursodoxicoltaurine inhibits the reaction [LEP protein mutant form affects regulation of mitochondrial membrane potential], in Myocytes, Cardiac, Mitochondria (PMID 38906502)
- ursodoxicoltaurine inhibits the reaction [[LEP protein mutant form results in increased superoxide anion generation] which results in increased abundance of Superoxides], in Heart (PMID 38906502)
